Possible Homo sapiens genes, matched automatically to the figure's text: SPHK2, SPHK1, RIPK1, TRAF2

Caption: Sphingosine-1-phosphate (S1P) acts in both S1PR dependent and independent pathways. The induction of S1PR dependent pathway leads to the autophagy induction. The S1PR independent pathway activity results in increased angiogenesis and cancer proliferation; SPHK1/2 – sphingosine-1-phosphate kinase 1/2, S1PR - sphingosine-1-phosphate receptor, HDAC – histone deacetylase, hTERT – human telomerase reverse transcriptase, TRAF2 - TNF receptor-associated factor 2, RIPK1 - receptor-interacting serine/threonine-protein kinase 1, NF-kB – nuclear factor kB, PPAR-γ - peroxisome proliferator-activated receptor γ, S1PR – sphingosine-1-phosphate receptor, PP2A - protein phosphatase 2A;
Paper: Lipid composition of the cancer cell membrane. Wojciech Szlasa, et al. J Bioenerg Biomembr. 2020;52(5):321-342. PMC7520422, F9
Pathway figure: Sphingosine-1-phosphate (S1P) acts in both S1PR dependent and independent pathways
